Model for GigA/B and PTSNtrregulatory pathway
GigA and GigB are Master Regulators of Antibiotic Resistance, Stress Responses, and Virulence in Acinetobacter baumannii. Michael J. Gebhardt, et al. J Bacteriol. 2017 May 15;199(10):e00066-17. PMC5405210, F5

Model for GigA/B and PTSNtrregulatory pathway. Stress is perceived by and/or transmitted to GigA, which then removes a phosphate group from phosphorylated GigB (GigB-P). Unphosphorylated GigB functions as an anti-anti-sigma factor and sequesters the anti-sigma factor NPr-P from RpoE (σE), which then directs the transcription of stress response genes. Additionally, upon GigB binding NPr–P, the phosphate group of NPr is transferred to GigB, regenerating GigB-P and eliminating the GigB-NPr interaction. Unphosphorylated NPr can then acquire a new phosphate group from phosphoenolpyruvate (PEP) by transfer through EINtr. The active forms of the anti-anti-sigma factor (GigB) and the anti-sigma factor (NPr-P) are indicated with gray brackets. Additional details can be found in the text.

Candidate Homo sapiens genes, from OCR of the figure and alias matching: PAEP, PREP, PTPN22, NPTXR, H3P3
